TRNA modification in Buchnera aphidicola subsp. Baizongia pistaciae (strain Bp)

Class: tRNA modification

Member: Sulfur carrier protein TusA, gene tusA (bbp_397), UniProt Q89AB9
  Location: Cytoplasm
  Function: Sulfur carrier protein involved in sulfur trafficking in the cell. Part of a sulfur-relay system required for 2-thiolation during synthesis of 2-thiouridine of the modified wobble base 5-methylaminomethyl-2-thiouridine (mnm(5)s(2)U) in tRNA. Interacts with IscS and stimulates its cysteine desulfurase activity. Accepts an activated sulfur from IscS, which is then transferred to TusD, and thus determines the direction of sulfur flow from IscS to 2-thiouridine formation. Also appears to be involved in sulfur transfer for the biosynthesis of molybdopterin.
  Evidence for the pathway: by sequence model
